# tripartite motif-containing protein 47
KEGG ortholog K12023
Symbol: TRIM47

Genes in model organisms
  Homo sapiens (human): TRIM47
  Mus musculus (house mouse): Trim47
  Rattus norvegicus (rat): Trim80, Trim47
